One subsystem of iHN637, a genome-scale metabolic model of Clostridium ljungdahlii DSM 13528: 4 reactions and 6 genes.

reaction | equation | compartment | EC | gene rule | PMID
Phosphoglucomutase | D-Glucose 1-phosphate <=> D-Glucose 6-phosphate | cytosol | 5.4.2.2, 5.4.2.8, 5.4.2.5 | CLJU_RS19260 | -
UDPglucose 4-epimerase | UDPglucose <=> UDPgalactose | cytosol | 5.1.3.2 | CLJU_RS10655 | -
Alcohol dehydrogenase (ethanol, NADP) | Acetaldehyde + H+ + NADPH => Ethanol + NADP+ | cytosol | 1.1.1.71, 1.1.1.21, 1.1.1.2, 1.1.1.1, 1.1.1.184 | CLJU_RS12245 | -
Alcohol dehydrogenase (ethanol) | Ethanol + NAD+ <=> Acetaldehyde + H+ + NADH | cytosol | 1.1.1.71, 1.1.1.1 | CLJU_RS05830 or CLJU_RS08100 or CLJU_RS08095 | -

Genes: CLJU_RS12245, CLJU_RS19260, CLJU_RS10655, CLJU_RS05830, CLJU_RS08100, CLJU_RS08095

Subsystem: Alternate Carbon Metabolism